3,5-diiodothyronine
Gallus gallus, Comparative Toxicogenomics Database, MeSH C030103

3,5-diiodothyronine results in increased expression of mRNA:
- HSD3B2 (PMID 21798688)

Interactions in context:
- 3,5-diiodothyronine affects the reaction [LHB protein affects the expression of CYP11A1 mRNA] (PMID 21798688)
- 3,5-diiodothyronine inhibits the reaction [LHB protein results in increased expression of HSD3B2 mRNA] (PMID 21798688)
- 3,5-diiodothyronine inhibits the reaction [LHB protein results in increased expression of STAR mRNA] (PMID 21798688)
